Proposed models for the activation of intracellular TLR9 and TLR3 by Leishmania
Toll-Like Receptors in Leishmania Infections: Guardians or Promoters?. Marilia S. Faria, et al. J Parasitol Res. 2012;2012:930257. PMC3317170, F3

Proposed models for the activation of intracellular TLR9 and TLR3 by Leishmania. TLR9 of plasmocytoid DCs (pDCs) can be activated by putative TLR9 ligands secreted by L. infantum promastigotes and taken up by endocytosis or in endosomal compartments. TLR9 in myeloid DCs (mDCs) can be activated by L. infantum DNA after parasite phagocytosis and destruction in the endosomal compartment, leading to the activation of NK cells and protective Th1 responses [, , ]. TLR3 is required for the production of TNF, NO and the phagocytosis of L. donovani by macrophages, suggesting a protective role for infection []. Intracellular TLR3 is activated in a TRIF-dependent pathway in macrophages infected with metastatic L. guyanensis, by double-stranded RNA from the Leishmania virus LRV1 []. This leads to the production of proinflammatory cytokines and chemokines, as well as type1-IFNs. Despite the inflammatory response, TLR3 is required for the effective development of footpad swelling, for significant parasite burden and its dissemination in infected hamsters, suggesting that TLR3 activation facilitates disease pathology by parasites of the Leishmania Viannia subgenus.

Text mining of the figure suggests these Homo sapiens genes: TLR3, IL6, TLR9, TNF, CCL5, CXCL10, IFNG
